Pathway figure: Additive effects of blood glucose lowering drugs, statins and renin-angiotensin system blockers on all-site cancer risk in patients with type 2 diabetes
Paper: Additive effects of blood glucose lowering drugs, statins and renin-angiotensin system blockers on all-site cancer risk in patients with type 2 diabetes. Alice PS Kong, et al. BMC Med. 2014;12:76-76. PMC4046510, F1
Possible Homo sapiens genes, matched automatically to the figure's text: APOA1, IGF1, BCR, IGKV3D-20, BEST1, NFKB1, RELA, RELB, REL, NFKB2, PRKAA1, PRKAA2, PRKAB1, PRKAB2, PRKAG1, PRKAG2, PRKAG3

Caption: A schematic diagram summarizing possible mechanisms underlying the risk associations of cancer with diabetes and the attenuating effects of statins, renin-angiotensin-system inhibitors (angiotensin-converting enzyme inhibitors and angiotensin II receptor blockers), insulin and oral anti-diabetic drugs on cancer risk. Apart from obesity-associated insulin resistance, which can activate cell-signaling pathways such as the insulin-like growth factor-1 (IGF1) pathway to increase risk of cancer, hyperglycemia and dyslipidemia due to insufficient insulin action can activate angiotensin II, inflammatory and redox pathways that share multiple intracellular signals, including sterol regulatory element-binding proteins (SREBP), 3-hydroxy-3-methyl-glutaryl-CoA-reductase (HMGCR), adenosine monophosphate-activated protein kinase (AMPK) and nuclear factor kappa B (NF-KB) pathways to cause abnormal cell cycles to increase cancer risk. Treatment with RAS and HMGCR inhibitors together with correction of hyperglycemia including insulin, insulin sensitizers and insulin secretagogues can block these pathways at multiple sites to break the vicious cycles. ACEI, angiotensin-converting enzyme inhibitors; ARB, angiotensin II blockers; OAD, oral anti-diabetic drugs.
